EC 3.6.1.5: apyrase (BRENDA) (part 8 of 9)
Reaction: a nucleoside 5'-diphosphate + H2O = a nucleoside 5'-phosphate + phosphate

Protein in Aedes aegypti: recombinant enzyme [Sun 2006]
Natural substrates and products in Aedes aegypti: ADP + H2O -> AMP + phosphate [Sun 2006]; ATP + H2O -> ADP + phosphate [Sun 2006]; enzyme inhibits ADP-, collagen-, and thrombin-induced human platelet aggregation in dose-dependent manner [Sun 2006]; apyrase, an ecto-enzyme with ADPase and ATPase activities, rapidly metabolizes ADP and ATP released from platelets and endothelial cells, thereby reducing platelet activation and recruitment. The recombinant apyrase inhibits ADP-, collagen- and thrombin-induced human platelet aggregation, overview [Sun 2006]
Substrates and products in Aedes aegypti: ATP + 2 H2O -> AMP + 2 phosphate [Sun 2006]
Metals and ions in Aedes aegypti: Ca2+ [Sun 2006]
KM in Aedes aegypti: 0.0125 mM for ADP [Sun 2006]; 0.0125 mM for ADP (pH 7.5, 37°C) [Sun 2006]; 0.015 mM for ATP [Sun 2006]; 0.015 mM for ATP (pH 7.5, 37°C) [Sun 2006]
Localisation in Aedes aegypti: extracellular [Sun 2006]
Source tissue in Aedes aegypti: apyrase is an ecto-enzyme [Sun 2006]; saliva [Sun 2006]; salivary gland (enzyme synthesis) [Sun 2006]
Subunits in Aedes aegypti: x * 68000, SDS-PAGE [Sun 2006]
Molecular weight in Aedes aegypti: 68000 Da (x * 68000, SDS-PAGE) [Sun 2006]
pH optimum in Aedes aegypti: 7.5 (assay at) [Sun 2006]
Temperature optimum in Aedes aegypti: 37 °C (assay at) [Sun 2006]
Cloning in Aedes aegypti: expression in Spodoptera frugiperda Sf9 cells using the baculovirus infection system [Sun 2006]
Purification in Aedes aegypti: recombinant enzyme from insect Sf9 cells by anion exchange chromatography to homogeneity, large scale preparation [Sun 2006]
Application in Aedes aegypti: medicine (enzyme inhibits ADP- collagen- and thrombin-induced human platelet aggregation in dose-dependent manner, use as a therapeutic agent for inhibition of platelet-mediated thrombosis) [Sun 2006]; pharmacology (the enzyme may serve as a therapeutic agent for inhibition of platelet-mediated thrombosis) [Sun 2006]
Names used in Aedes aegypti: Apyrase [Sun 2006]; ATP diphosphohyrolase [Sun 2006]

Protein in Schistosoma mansoni: studied in [Faria-Pinto 2004]; A1BXT9 (BH strain, gene ATPDase1; A1BXT9: ATP-diphosphohydrolase 2; BH strain, gene ATPDase2) [Levano-Garcia 2007]; A1BXT9 [Faria-Pinto 2008]
Natural substrates and products in Schistosoma mansoni: ADP + H2O -> AMP + phosphate [Levano-Garcia 2007]; ATP + H2O -> ADP + phosphate [Levano-Garcia 2007]; ATPDase2 plays a non-redundant role in the parasite-host interplay [Levano-Garcia 2007]
Localisation in Schistosoma mansoni: extracellular (ATPDase2 is secreted by the worm to the culture medium) [Levano-Garcia 2007]; membrane [Levano-Garcia 2007]; membrane (ATPDase2 contains a single N-terminal transmembrane domain) [Levano-Garcia 2007]
Source tissue in Schistosoma mansoni: egg (two enzyme isoforms with different net charge but identical molecular weight. In soluble egg antigen, presence of isoform with lower net charge. Localization on external surface of miracidium and in von Lichtenbergs envelope) [Faria-Pinto 2004]; integument (ATPDase1 is located at the external surface of the parasite) [Levano-Garcia 2007]; ATPDase1 is found in adult worm tegument basal and apical membranes, immunohistochemic localization anaylsis [Levano-Garcia 2007]; ATPDase2 is found in adult worm tegument basal and apical membranes, and in the tegument syncytium, immunohistochemic localization anaylsis [Levano-Garcia 2007]
Subunits in Schistosoma mansoni: structure comparison and molecular modelling, evolutionary structural relationships, overview [Faria-Pinto 2008]
Cloning in Schistosoma mansoni: gene encoding ATPDase2, DNA and amino acid sequence determination and analysis, sequence comparison [Levano-Garcia 2007]; phylogenetic analysis [Faria-Pinto 2008]
Application in Schistosoma mansoni: medicine (significant IgG antibody reactivity was observed in sera from patients with American cutaneous leishmaniasis and schistosomiasis using Schistoma mansoni adult worm or egg as antigen, development of drug targets or molecular markers) [Faria-Pinto 2008]
Names used in Schistosoma mansoni: ATP-diphosphohydrolase 2 [Levano-Garcia 2007]; ATPDase1 [Levano-Garcia 2007]; ATPDase2 [Levano-Garcia 2007]; CD39-like ATP diphosphohydrolase [Levano-Garcia 2007]; the enzyme belongs to the apyrase family [Levano-Garcia 2007]; ATP diphosphohydrolase [Faria-Pinto 2008]; ATPase 2 [Faria-Pinto 2008]

Protein in Mus sp.: mouse [Knowles 1983]
Natural substrates and products in Mus sp.: ADP + H2O -> AMP + phosphate [Knowles 1983]; ATP + 2 H2O -> AMP + 2 phosphate [Knowles 1983]
Substrates and products in Mus sp.: CTP + 2 H2O -> CMP + 2 phosphate [Knowles 1983]; GTP + 2 H2O -> GMP + 2 phosphate [Knowles 1983]; ITP + 2 H2O -> IMP + 2 phosphate [Knowles 1983]; neglible hydrolysis of AMP [Knowles 1983]; UDP + H2O -> UMP + phosphate [Knowles 1983]; UTP + 2 H2O -> UMP + 2 phosphate [Knowles 1983]
Metals and ions in Mus sp.: Ca2+ (either Mg2+ or Ca2+ required for activity) [Knowles 1983]; Mg2+ (either Mg2+ or Ca2+ required for activity) [Knowles 1983]; Mn2+ [Knowles 1983]
Inhibitors (-) in Mus sp.: adenosine 5'-[beta,gamma-imido]triphosphate [Knowles 1983]; fluoride [Knowles 1983]; Mn2+ (at higher concentrations) [Knowles 1983]; N3- [Knowles 1983]
Localisation in Mus sp.: membrane [Knowles 1983]
Source tissue in Mus sp.: liver [Knowles 1983]; sarcoma cell [Knowles 1983]
pH range in Mus sp.: 7-8 [Knowles 1983]
Thermal stability in Mus sp.: 75 °C (10 min, 60% activity remain) [Knowles 1983]
Stability in Mus sp.: unstable to detergent Triton X-100 [Knowles 1983]

Protein in Leishmania amazonensis: studied in [Coimbra 2002, Pinheiro 2006]
Substrates and products in Leishmania amazonensis: 5'-AMP + H2O -> adenosine + phosphate (23% of activity compared to ATP) [Coimbra 2002]; ADP + H2O -> AMP + phosphate (104% of activity compared to ATP) [Coimbra 2002]; ATP + 2 H2O -> AMP + 2 phosphate [Coimbra 2002]; CTP + 2 H2O -> CMP + 2 phosphate (60% of activity compared to ATP) [Coimbra 2002]; GTP + 2 H2O -> GMP + 2 phosphate (23% of activity compared to ATP) [Coimbra 2002]; UTP + 2 H2O -> UMP + 2 phosphate (150% of activity compared to ATP) [Coimbra 2002]
Metals and ions in Leishmania amazonensis: Ca2+ (best activating kation) [Coimbra 2002]; Co2+ (at 1 mM, 73% of ATPase activity compared to Ca2+) [Coimbra 2002]; Mg2+ (at 1 mM, 61% of ATPase activity compared to Ca2+) [Coimbra 2002]; Mn2+ (at 1 mM, 65% of ATPase activity compared to Ca2+) [Coimbra 2002]; Zn2+ (at 1 mM, 70% of ATPase activity compared to Ca2+) [Coimbra 2002]; Mg2+ (up to 3fold activation) [Pinheiro 2006]
Inhibitors (-) in Leishmania amazonensis: not inhibitory: vanadate, ouabain, thapsigargin, dicyclohexylcarbodiimide, oligomycin, bafilomycin A, levamisole, ammonium molybdate [Coimbra 2002]; Sodium azide [Coimbra 2002]; adenosine (decrease in activity may be due to downregulation of enzyme expression) [Pinheiro 2006]; not inhibitory: Triton X-100 [Pinheiro 2006]
Localisation in Leishmania amazonensis: plasma membrane [Coimbra 2002]
Source tissue in Leishmania amazonensis: promastigote (surface and flagellar pocket) [Coimbra 2002]; amastigote (12fold increase in activity compared to promastigote) [Pinheiro 2006]; promastigote (12fold increase in activity compared to amastigote) [Pinheiro 2006]

Protein in Bothrops jararaca: studied in [Teixeira-Ferreira 2007]
Natural substrates and products in Bothrops jararaca: ADP + H2O -> AMP + phosphate [Teixeira-Ferreira 2007]; AMP + H2O -> adenosine + phosphate [Teixeira-Ferreira 2007]; ATP + H2O -> ADP + phosphate [Teixeira-Ferreira 2007]; the enzyme acts in a multienzyme complex transforming ATP into adenosine without accumulation of intermediates [Teixeira-Ferreira 2007]
Substrates and products in Bothrops jararaca: 4-nitrophenyl thymidine 5'-phosphate + H2O -> 4-nitrophenol + TMP [Teixeira-Ferreira 2007]; 4-nitrophenylphosphate + H2O -> 4-nitrophenol + phosphate (low activity) [Teixeira-Ferreira 2007]; diphosphate + H2O -> 2 phosphate (low activity) [Teixeira-Ferreira 2007]
KM in Bothrops jararaca: kinetics with different substrates, overview [Teixeira-Ferreira 2007]
Specific activity in Bothrops jararaca: 0.0366 µmol/min/mg (venom, substrate ATP) [Teixeira-Ferreira 2007]; 0.0598 µmol/min/mg (venom, substrate ADP) [Teixeira-Ferreira 2007]; 0.1872 µmol/min/mg (venom, substrate AMP) [Teixeira-Ferreira 2007]; 1.806 µmol/min/mg (venom, substrate 4-nitrophenyl thymidine 5'-phosphate) [Teixeira-Ferreira 2007]
Localisation in Bothrops jararaca: extracellular [Teixeira-Ferreira 2007]
Source tissue in Bothrops jararaca: venom [Teixeira-Ferreira 2007]
pH optimum in Bothrops jararaca: 6.8 (non-specific phosphatase assay at, substrate 4-nitrophenylphosphate) [Teixeira-Ferreira 2007]; 8.8 (phosphodiesterase assay at) [Teixeira-Ferreira 2007]
Temperature optimum in Bothrops jararaca: 25 °C (assay at) [Teixeira-Ferreira 2007]
Thermal stability in Bothrops jararaca: 65 °C (irreversible thermal inactivation) [Teixeira-Ferreira 2007]
Names used in Bothrops jararaca: ADPase [Teixeira-Ferreira 2007]

Protein in Phlebotomus duboscqi: M38 (Q06K73), APY (Q06K77) [Hamasaki 2009]
Substrates and products in Phlebotomus duboscqi: ADP + H2O -> AMP + phosphate [Hamasaki 2009]; ATP + 2 H2O -> AMP + 2 phosphate [Hamasaki 2009]; the enzyme does not hydrolyze AMP, GDP, CDP or UDP [Hamasaki 2009]
Metals and ions in Phlebotomus duboscqi: Ca2+ (strictly dependent on Ca2+) [Hamasaki 2009]; not dependent on Mg2+ [Hamasaki 2009]
Inhibitors (-) in Phlebotomus duboscqi: EDTA [Hamasaki 2009]
Function in Phlebotomus duboscqi: physiological function (the recombinant protein inhibits ADP- and collagen-induced platelet aggregation. Thus, this salivary protein plays an important role in the blood-feeding process in Phlebotomus duboscqi) [Hamasaki 2009]
Source tissue in Phlebotomus duboscqi: salivary gland [Hamasaki 2009]
Molecular weight in Phlebotomus duboscqi: 35200 Da (mature isoform Apy 2, calculated from amino acid sequence) [Hamasaki 2009]; 35800 Da (mature isoform Apy 1, calculated from amino acid sequence) [Hamasaki 2009]; 50000 Da (recombinant Apy 2 thioredoxin-His-tagged fusion protein, SDS-PAGE) [Hamasaki 2009]
pI in Phlebotomus duboscqi: 7.4 (isoform Apy 1, calculated from amino acid sequence) [Hamasaki 2009]; 9 (isoform Apy 2, calculated from amino acid sequence) [Hamasaki 2009]
Cloning in Phlebotomus duboscqi: expressed as a thioredoxin-His-tagged fusion protein in Escherichia coli BL21 cells [Hamasaki 2009]
Purification in Phlebotomus duboscqi: His SpinTrap column chromatography [Hamasaki 2009]
Renaturation in Phlebotomus duboscqi: using 8 M urea, 50 mM Tris-HCl (pH 8.0), 1 mM EDTA and 1 mM dithiothreitol [Hamasaki 2009]
Application in Phlebotomus duboscqi: medicine (its unique enzymatic activity makes the salivary apyrase an attractive candidate as a therapeutic agent for the treatment of thrombotic pathologies) [Hamasaki 2009]
Names used in Phlebotomus duboscqi: Apy 1 (isoform) [Hamasaki 2009]; Apy 2 (isoform) [Hamasaki 2009]

Protein in Candida parapsilosis: studied in [Kiffer-Moreira 2010]
Substrates and products in Candida parapsilosis: ADP + 2 H2O -> adenosine + 2 phosphate (82.2% activity compared to ATP) [Kiffer-Moreira 2010]; ATP + 2 H2O -> AMP + 2 phosphate (100% activity) [Kiffer-Moreira 2010]; CTP + 2 H2O -> CMP + 2 phosphate (15.9% activity compared to ATP) [Kiffer-Moreira 2010]; GTP + 2 H2O -> GMP + 2 phosphate (20.7% activity compared to ATP) [Kiffer-Moreira 2010]; ITP + 2 H2O -> IMP + 2 phosphate (70.7% activity compared to ATP) [Kiffer-Moreira 2010]; UTP + 2 H2O -> UMP + 2 phosphate (43.3% activity compared to ATP) [Kiffer-Moreira 2010]
Metals and ions in Candida parapsilosis: Co2+ (stimulates ecto-ATPase activity) [Kiffer-Moreira 2010]; Mg2+ (ecto-ATPase activity is increased in the presence of 5 mM Mg2+) [Kiffer-Moreira 2010]; Mn2+ (stimulates ecto-ATPase activity) [Kiffer-Moreira 2010]
Inhibitors (-) in Candida parapsilosis: 4,4'-diisothiocyanatostilbene-2,2'-disulfonic acid (0.5 mM reduces enzyme activity in yeast living cells by 83.1%) [Kiffer-Moreira 2010]; ARL 67156 (i.e. 6-N,N'-diethyl-D-beta-gamma-dibromomethylene-ATP, inhibits the ecto-ATPase activity in a dose-dependent manner (about 60% residual activity at 0.5 mM in the presence of 50 mM ATP and about 40% residual activity at 0.5 mM in the presence of 0.5 mM ATP)) [Kiffer-Moreira 2010]; ecto-ATPase activity is insensitive to 10 mM inorganic phosphate. Ammonium molybdate, 5'-AMP, 4-nitrophenyl phosphate, beta-glycerphosphate, sodium fluoride, sodium tartrate, levamizole, ouabain, oligomycin, and sodium azide have no effect on the Mg2+-stimulated ecto-ATPase [Kiffer-Moreira 2010]; suramin (0.5 mM suramin reduces enzyme activity in yeast living cells by 81.8%) [Kiffer-Moreira 2010]
KM in Candida parapsilosis: 0.6 mM for ATP (at 30°C in 50 mM HEPES, pH 7.2) [Kiffer-Moreira 2010]
pH range in Candida parapsilosis: 3-9 (the Mg2+-stimulated ATPase activity increases with the pH. At pH 9.0, the values of ATP hydrolysis are around 7fold higher than those obtained at pH 3.0) [Kiffer-Moreira 2010]
Names used in Candida parapsilosis: ecto-ATP diphosphohydrolase [Kiffer-Moreira 2010]; ecto-ATPase [Kiffer-Moreira 2010]

Protein in Calliandra brevipes: studied in [De Lima Detoni 2012]
Substrates and products in Calliandra brevipes: ADP + H2O -> AMP + phosphate (high activity) [De Lima Detoni 2012]; ATP + 2 H2O -> AMP + 2 phosphate (high activity) [De Lima Detoni 2012]; GDP + H2O -> GMP + phosphate (high activity) [De Lima Detoni 2012]; GTP + 2 H2O -> GMP + 2 phosphate [De Lima Detoni 2012]; UDP + H2O -> UMP + phosphate [De Lima Detoni 2012]
Metals and ions in Calliandra brevipes: Ca2+ (ADP and UDP hydrolysis either from non-galled or globose gall tissues are 10-38% stimulated by 5 mM Ca2+) [De Lima Detoni 2012]
Inhibitors (-) in Calliandra brevipes: EDTA (ADP and UDP hydrolysis either from non-galled or globose gall tissues drastically reduced (66-99%) by the addition of 5 mM EDTA) [De Lima Detoni 2012]; EGTA (ADP and UDP hydrolysis either from non-galled or globose gall tissues drastically reduced (66-99%) by the addition of 5 mM EGTA) [De Lima Detoni 2012]
Source tissue in Calliandra brevipes: leaf (non-galled leaf) [De Lima Detoni 2012]; plant gall [De Lima Detoni 2012]; stem (non-galled stem) [De Lima Detoni 2012]
Subunits in Calliandra brevipes: x * 75000, SDS-PAGE [De Lima Detoni 2012]
Molecular weight in Calliandra brevipes: 75000 Da (x * 75000, SDS-PAGE) [De Lima Detoni 2012]
Names used in Calliandra brevipes: ATP diphosphohydrolase [De Lima Detoni 2012]; ATPDase [De Lima Detoni 2012]; NTPDase [De Lima Detoni 2012]; nucleoside triphosphate diphosphohydrolase [De Lima Detoni 2012]

Protein in Ctenocephalides felis: studied in [Cheeseman 1998]
Natural substrates and products in Ctenocephalides felis: ADP + H2O -> AMP + phosphate [Cheeseman 1998]; ATP + 2 H2O -> AMP + 2 phosphate [Cheeseman 1998]
Substrates and products in Ctenocephalides felis: neglible hydrolysis of AMP [Cheeseman 1998]
Metals and ions in Ctenocephalides felis: Ca2+ (Ca2+ preferred to Mg2+) [Cheeseman 1998]; Mg2+ [Cheeseman 1998]; Mn2+ (lower activation than Ca2+ and Mg2+) [Cheeseman 1998]; Zn2+ (lower activation than Ca2+ ,Mg2+ and Mn2+) [Cheeseman 1998]
Inhibitors (-) in Ctenocephalides felis: EDTA [Cheeseman 1998]
KM in Ctenocephalides felis: 0.066 mM for ADP [Cheeseman 1998]
Source tissue in Ctenocephalides felis: salivary gland [Cheeseman 1998]
Molecular weight in Ctenocephalides felis: 44000 Da (gel filtration) [Cheeseman 1998]; 57000 Da (gel filtration) [Cheeseman 1998]
pH optimum in Ctenocephalides felis: 7-9 [Cheeseman 1998]
Purification in Ctenocephalides felis: partially [Cheeseman 1998]

Protein in Trypanosoma rangeli: studied in [Fonseca 2006]
Substrates and products in Trypanosoma rangeli: ADP + H2O -> AMP + phosphate (37.7% of the activity with ATP) [Fonseca 2006]; ATP + 2 H2O -> AMP + 2 phosphate [Fonseca 2006]; CTP + H2O -> CDP + phosphate (17.4% of the activity with ATP) [Fonseca 2006]; GTP + 2 H2O -> GMP + 2 phosphate (51.4% of the activity with ATP) [Fonseca 2006]; ITP + 2 H2O -> IMP + 2 phosphate (84.8% of the activity with ATP) [Fonseca 2006]; UTP + 2 H2O -> UMP + 2 phosphate (25.2% of the activity with ATP) [Fonseca 2006]
Activators (+) in Trypanosoma rangeli: lipophorin [Fonseca 2006]; MgCl2 (stimulation in intact parasite) [Fonseca 2006]; MnCl2 (stimulation in intact parasite, may substitute for MgCl2) [Fonseca 2006]; not stimulatory: CaCl2, SrCl2, ZnCl2 [Fonseca 2006]
Inhibitors (-) in Trypanosoma rangeli: 4,4'-diisothiocyanostilbene-2,2'-disulfonic acid [Fonseca 2006]; not inhibitory: oligomycin, sodium azide, bafilomycin A1, ouabain, furosemide, vanadate, molybdate, sodium fluoride, tartrate, levamizole [Fonseca 2006]; suramin [Fonseca 2006]
Specific activity in Trypanosoma rangeli: Mg2+-stimulated activity in intact parasite is 5.24 nmol Pi per h and 10000000 cells [Fonseca 2006]

Protein in Brassica juncea: var. tumida [Cao 2015]
Function in Brassica juncea: evolution (the enzyme belongs to the APY gene family) [Cao 2015]; physiological function (BjAPY2 is closely associated with the expansion of stems but not of leaves in the tuber mustard. Cloning and analysis of the promoter region of BjAPY2 reveal that there are several types of motifs in the promoter region, including the light and temperature responsive elements suggesting that BjAPY2 might play an important role during the stem expansion of the tuber mustard) [Cao 2015]
Localisation in Brassica juncea: membrane (bound, putative transmembrane domain sequence. overview) [Cao 2015]
Source tissue in Brassica juncea: leaf (the BjAPY2 expression levels in leaves are much lower compared to stem and remain unchanged during leaf development and expansion) [Cao 2015]; the expression of BjAPY2 is higher in the mustard under short-day (SD) photoperiod (8 h/16 h) than that under long-day (LD) photoperiod (16 h/8 h). Similarly, the transcript levels of BjAPY2 are higher in the mustard grown at low temperature (14°C/12°C) than that at high temperature (26°C/24°C). Cloning and analysis of the promoter region of BjAPY2 reveal that there are several types of motifs in the promoter region, including the light and temperature responsive elements. Spatiotemporal expression pattern of BjAPY2, overview [Cao 2015]; seedling [Cao 2015]; stem (expression levels of BjAPY2 increased with the stem development and are highest at stage IV, a developmental stage at which the stem expands most rapidly, differential expression profile during stem expansion, overview) [Cao 2015]
Post-translational modification in Brassica juncea: glycoprotein (BjAPY2 is predicted to have one putative N-glycosylation site at residue 334) [Cao 2015]
Subunits in Brassica juncea: x * 49000, about, sequence calculation [Cao 2015]
pI in Brassica juncea: 8.49 (sequence calculation) [Cao 2015]
Cloning in Brassica juncea: gene BjAPY2, DNA and amino acid sequence determination and analysis, sequence comparisons and phylogenetic tree, cloning and analysis of the promoter region of BjAPY2 reveal that there are several types of motifs in the promoter region, including the light and temperature responsive elements, quantitative real-time PCR analysis [Cao 2015]
Names used in Brassica juncea: apyrase 2 [Cao 2015]; BjAPY2 [Cao 2015]; Def11 [Cao 2015]

Protein in Oryctolagus cuniculus: New Zealand [da Silva 2015]
Natural substrates and products in Oryctolagus cuniculus: ADP + H2O -> AMP + phosphate [da Silva 2015]; ATP + H2O -> ADP + phosphate [da Silva 2015]
Substrates and products in Oryctolagus cuniculus: released inorganic phosphate is measured using the malachite green method [da Silva 2015]
Metals and ions in Oryctolagus cuniculus: Ca2+ (required) [da Silva 2015]
Inhibitors (-) in Oryctolagus cuniculus: infection with bovine herpesvirus type 5 (BoHV-5) strain SV-507/99 leads to a decrease in ectonucleotidase activity in synaptosomes from the cerebral cortex of infected rabbits, whereas an increased ectonucleotidase activity in synaptosomes from the hippocampus is observed. BoHV-5 replication results in changes in ectonucleotidase activity in the brain, which may contribute to the neurological signs commonly observed in the disease herpetic meningoencephalitis [da Silva 2015]
Function in Oryctolagus cuniculus: malfunction (infection with bovine herpesvirus type 5 (BoHV-5) strain SV-507/99 leads to a decrease in ectonucleotidase activity in synaptosomes from the cerebral cortex of infected rabbits, whereas an increased ectonucleotidase activity in synaptosomes from the hippocampus is observed. On day 7 p.i., NTPDase activity (ATP and ADP hydrolysis) are decreased in synaptosomes from the cerebral cortex of rabbits infected with BoHV-5 in relation to the control group. BoHV-5 replication results in changes in ectonucleotidase activity in the brain, which may contribute to the neurological signs commonly observed in the disease herpetic meningoencephalitis) [da Silva 2015]
Localisation in Oryctolagus cuniculus: synaptosome (cortical synaptosomes and synaptosomes from hippocampus) [da Silva 2015]
Source tissue in Oryctolagus cuniculus: brain [da Silva 2015]; cerebral cortex [da Silva 2015]; hippocampus [da Silva 2015]
pH optimum in Oryctolagus cuniculus: 8 (assay at) [da Silva 2015]
Temperature optimum in Oryctolagus cuniculus: 37 °C (assay at) [da Silva 2015]
Names used in Oryctolagus cuniculus: ectonucleotidase [da Silva 2015]; NTPDase [da Silva 2015]

Protein in Cavia porcellus: studied in [Ziganshin 1995]
Natural substrates and products in Cavia porcellus: ADP + H2O -> AMP + phosphate [Ziganshin 1995]; ATP + 2 H2O -> AMP + 2 phosphate [Ziganshin 1995]
Substrates and products in Cavia porcellus: ATP + 2 H2O -> AMP + 2 phosphate (best substrate) [Ziganshin 1995]; CTP + 2 H2O -> CMP + 2 phosphate [Ziganshin 1995]; GTP + 2 H2O -> GMP + 2 phosphate [Ziganshin 1995]; UTP + 2 H2O -> UMP + 2 phosphate [Ziganshin 1995]
Metals and ions in Cavia porcellus: Ca2+ (either Mg2+ or Ca2+ required for activity) [Ziganshin 1995]; Mg2+ (either Mg2+ or Ca2+ required for activity) [Ziganshin 1995]
Inhibitors (-) in Cavia porcellus: no inhibition by NaN3; no inhibition by ouabain; no inhibition by p-NPP, beta-GP [Ziganshin 1995]; pyridoxal-phosphate-6-azophenyl-2',4'-disulfonate (i.e.PPADS) [Ziganshin 1995]; suramin [Ziganshin 1995]
Localisation in Cavia porcellus: membrane [Ziganshin 1995]
Source tissue in Cavia porcellus: vas deferens (smooth muscle cells) [Ziganshin 1995]

Protein in Herpetomonas muscarum: studied in [Alves-Ferreira 2003]
Substrates and products in Herpetomonas muscarum: ADP + H2O -> AMP + phosphate (67% of activity compared to ATP) [Alves-Ferreira 2003]; ATP + 2 H2O -> AMP + 2 phosphate [Alves-Ferreira 2003]; no substrate: CTP, CDP, GTP, GDP [Alves-Ferreira 2003]; UDP + H2O -> UMP + phosphate (31% of activity compared to ATP) [Alves-Ferreira 2003]; UTP + 2 H2O -> UMP + 2 phosphate (25% of activity compared to ATP) [Alves-Ferreira 2003]
Metals and ions in Herpetomonas muscarum: MgCl2 (5 mM, stimulation up to 20fold, best activating kation) [Alves-Ferreira 2003]; MnCl2 (5 mM, stimulation up to 10fold) [Alves-Ferreira 2003]; ZnCl2 (5 mM, stimulation) [Alves-Ferreira 2003]
Inhibitors (-) in Herpetomonas muscarum: 5,5'-diisothiocyanato-2,2'-(ethene-1,2-diyl)dibenzenesulfonic acid (0.1 mM, 40% residual activity) [Alves-Ferreira 2003]; ADP (competitive) [Alves-Ferreira 2003]; not inhibitory: sodium orthovanadate, sodium fluoride, ammonium molybdate, oligomycin, sodium azide, bafilomycin A, ouabain, levamizole [Alves-Ferreira 2003]; suramin (0.1 mM, 10% residual activity) [Alves-Ferreira 2003]
pH optimum in Herpetomonas muscarum: 7.5 [Alves-Ferreira 2003]

Protein in Danio rerio: studied in [Ricatti 2009]
Natural substrates and products in Danio rerio: ATP + H2O -> ADP + phosphate [Ricatti 2009]
Inhibitors (-) in Danio rerio: EDTA (analyzed in presence and absence of, control reaction) [Ricatti 2009]; discrimination between total ATPase activity and ecto-ATPase activity by using vanadate, oligomycin and N-ethylmaleimide as inhibitors of ATPases of type P, F and V to focus on ecto-ATPase activity [Ricatti 2009]
Specific activity in Danio rerio: immunocytochemical localization in retinal layers, compartmentalized regulation of extracellular nucleotide/nucleoside concentration in the retinal layers, potential role for extracellular nucleotide mediated-signaling in the retina of vertebrates [Ricatti 2009]
Source tissue in Danio rerio: ganglion (absent from Müller glia) [Ricatti 2009]; horizontal cell (NTPDases 1 and 2 differentially localized in) [Ricatti 2009]; inner plexiform layer [Ricatti 2009]; outer plexiform layer [Ricatti 2009]; photoreceptor (photoreceptor segments, NTPDases 1 and 2 differentially localized in) [Ricatti 2009]; retina [Ricatti 2009]
Names used in Danio rerio: E-NTPDase [Ricatti 2009]; ectonucleoside triphosphate diphosphohydrolase [Ricatti 2009]; NTPDase1 [Ricatti 2009]

Protein in Cimex lectularius: studied in [Valenzuela 1998]
Natural substrates and products in Cimex lectularius: ADP + H2O -> AMP + phosphate [Valenzuela 1998]; ATP + 2 H2O -> AMP + 2 phosphate [Valenzuela 1998]
Substrates and products in Cimex lectularius: neglible hydrolysis of AMP [Valenzuela 1998]
Metals and ions in Cimex lectularius: Ca2+ (required for activity) [Valenzuela 1998]; Mg2+ (cannot be activated by Mg2+) [Valenzuela 1998]; Mn2+ (cannot be activated by Mn2+) [Valenzuela 1998]; Zn2+ (cannot be activated by Zn2+) [Valenzuela 1998]
Source tissue in Cimex lectularius: salivary gland [Valenzuela 1998]
Molecular weight in Cimex lectularius: 40000 Da (SDS-PAGE) [Valenzuela 1998]
pH optimum in Cimex lectularius: 8.5 [Valenzuela 1998]
Temperature optimum in Cimex lectularius: 37 °C (assay at) [Valenzuela 1998]
Cloning in Cimex lectularius: expression in COS-7 cells [Valenzuela 1998]

Protein in Hordeum vulgare: barley [Komoszynski 1996]
Natural substrates and products in Hordeum vulgare: ADP + H2O -> AMP + phosphate [Komoszynski 1996]; ATP + 2 H2O -> AMP + 2 phosphate [Komoszynski 1996]
Inhibitors (-) in Hordeum vulgare: sodium deoxycholate [Komoszynski 1996]
Specific activity in Hordeum vulgare: 0.33 µmol/min/mg (ADP, homogenate of tissue) [Komoszynski 1996]; 0.43 µmol/min/mg (ATP, homogenate of tissue) [Komoszynski 1996]; 0.9 µmol/min/mg (ADP, cytoplasm) [Komoszynski 1996]; 1 µmol/min/mg (ATP, homogenate of tissue) [Komoszynski 1996]; 1 µmol/min/mg (ATP, cytoplasm) [Komoszynski 1996]; 1.3 µmol/min/mg (ADP, microsome) [Komoszynski 1996]; 2.1 µmol/min/mg (ATP, microsome) [Komoszynski 1996]
Localisation in Hordeum vulgare: cytosol [Komoszynski 1996]; microsome [Komoszynski 1996]

Protein in Secale cereale: rye [Komoszynski 1996]
Natural substrates and products in Secale cereale: ADP + H2O -> AMP + phosphate [Komoszynski 1996]; ATP + 2 H2O -> AMP + 2 phosphate [Komoszynski 1996]
Inhibitors (-) in Secale cereale: sodium deoxycholate [Komoszynski 1996]
Specific activity in Secale cereale: 0.1 µmol/min/mg (ATP, homogenate of tissue) [Komoszynski 1996]; 0.15 µmol/min/mg (ADP, homogenate of tissue) [Komoszynski 1996]; 0.24 µmol/min/mg (ADP, cytoplasm) [Komoszynski 1996]; 0.36 µmol/min/mg (ATP, cytoplasm) [Komoszynski 1996]; 1.9 µmol/min/mg (ADP, microsome) [Komoszynski 1996]; 2.5 µmol/min/mg (ATP, microsome) [Komoszynski 1996]
Localisation in Secale cereale: cytosol [Komoszynski 1996]; microsome [Komoszynski 1996]
Source tissue in Secale cereale: seedling [Komoszynski 1996]

References:
[Knowles 1983] Knowles, A.F.; Isler, R.E.; Reece, J.F. The common occurrence of ATP diphosphohydrolase in mammalian plasma membranes (1983), Biochim. Biophys. Acta, 731, 88-96.
[Cheeseman 1998] Cheeseman, M.T. Characterization of apyrase activity from the salivary glands of the cat flea Ctenocephalides felis (1998), Insect Biochem. Mol. Biol., 28, 1025-1030.
[Valenzuela 1998] Valenzuela, J.G.; Charlab, R.; Galperin, M.Y.; Ribeiro, J.M.C. Purification, cloning, and expression of an apyrase from the bed bug Cimex lectularius (1998), J. Biol. Chem., 273, 30583-30590.
[Komoszynski 1996] Komoszynski, M.A. Comparative studies of animal and plant apyrases (ATP diphosphohydrolase EC 3.6.1.5) with application of immunological techniques and various ATPase inhibitors (1996), Comp. Biochem. Physiol. B, 113, 581-591.
[Ziganshin 1995] Ziganshin, A.U.; Zigashina, L.E.; Bodin, P.; Bailey, D.; Burnstock, G. Effect of P2-purinreceptor antagonist on ecto-nucleotidase activity of guinea-pig vas deferens cultured smooth muscle cells (1995), Biochem. Mol. Biol. Int., 36, 863-869.
[Alves-Ferreira 2003] Alves-Ferreira, M.; Dutra, P.M.; Lopes, A.H.; Ferreira-Pereira, A.; Scofano, H.M.; Meyer-Fernandes, J.R. Magnesium-dependent ecto-ATP diphosphohydrolase activity in Herpetomonas muscarum muscarum (2003), Curr. Microbiol., 47, 265-271.
[Coimbra 2002] Coimbra, E.S.; Goncalves-da-Costa, S.C.; Corte-Real, S.; De Freitas, F.G.; Durao, A.C.; Souza, C.S.; Silva-Santos, M.I.; Vasconcelos, E.G. Characterization and cytochemical localization of an ATP diphosphohydrolase from Leishmania amazonensis promastigotes (2002), Parasitology, 124, 137-143.
[Fonseca 2006] Fonseca, F.V.; Fonseca de Souza, A.L.; Mariano, A.C.; Entringer, P.F.; Gondim, K.C.; Meyer-Fernandes, J.R. Trypanosoma rangeli: characterization of a Mg-dependent ecto ATP-diphosphohydrolase activity (2006), Exp. Parasitol., 112, 76-84.
[Pinheiro 2006] Pinheiro, C.M.; Martins-Duarte, E.S.; Ferraro, R.B.; Fonseca de Souza, A.L.; Gomes, M.T.; Lopes, A.H.; Vannier-Santos, M.A.; Santos, A.L.; Meyer-Fernandes, J.R. Leishmania amazonensis: Biological and biochemical characterization of ecto-nucleoside triphosphate diphosphohydrolase activities (2006), Exp. Parasitol., 114, 16-25.
[Faria-Pinto 2004] Faria-Pinto, P.; Meirelles, M.N.; Lenzi, H.L.; Mota, E.M.; Penido, M.L.; Coelho, P.M.; Vasconcelos, E.G. ATP diphosphohydrolase from Schistosoma mansoni egg: characterization and immunocytochemical localization of a new antigen (2004), Parasitology, 129, 51-57.
[Sun 2006] Sun, D.; McNicol, A.; James, A.A.; Peng, Z. Expression of functional recombinant mosquito salivary apyrase: a potential therapeutic platelet aggregation inhibitor (2006), Platelets, 17, 178-184.
[Levano-Garcia 2007] Levano-Garcia, J.; Mortara, R.A.; Verjovski-Almeida, S.; DeMarco, R. Characterization of Schistosoma mansoni ATPDase2 gene, a novel apyrase family member (2007), Biochem. Biophys. Res. Commun., 352, 384-389.
[Teixeira-Ferreira 2007] Teixeira-Ferreira, A.; Alves, E.W. Characterization of a novel ADPase in Bothrops jararaca snake venom involved in nucleotide hydrolysis (2007), Protein Pept. Lett., 14, 395-402.
[Faria-Pinto 2008] Faria-Pinto, P.; Rezende-Soares, F.A.; Molica, A.M.; Montesano, M.A.; Marques, M.J.; Rocha, M.O.; Gomes, J.A.; Enk, M.J.; Correa-Oliveira, R.; Coelho, P.M.; Neto, S.M.; Franco, O.L.; Vasconcelos, E.G. Mapping of the conserved antigenic domains shared between potato apyrase and parasite ATP diphosphohydrolases: potential application in human parasitic diseases (2008), Parasitology, 135, 943-953.
[Ricatti 2009] Ricatti, M.J.; Alfie, L.D.; Lavoie, E.G.; Sevigny, J.; Schwarzbaum, P.J.; Faillace, M.P. Immunocytochemical localization of NTPDases1 and 2 in the neural retina of mouse and zebrafish (2009), Synapse, 63, 291-307.
[Kiffer-Moreira 2010] Kiffer-Moreira, T.; Fernandes Sampaio, M.E.; Alviano, D.S.; Axelband, F.; Cesar, G.V.; Cosentino-Gomes, D.; Rodrigues, M.L.; Nimrichter, L.; Vieyra, A.; Alviano, C.S.; Meyer-Fernandes, J.R. Biochemical characterization of an ecto-ATP diphosphohydrolase activity in Candida parapsilosis and its possible role in adenosine acquisition and pathogenesis (2010), FEMS Yeast Res., 10, 735-746.
[Hamasaki 2009] Hamasaki, R.; Kato, H.; Terayama, Y.; Iwata, H.; Valenzuela, J.G. Functional characterization of a salivary apyrase from the sand fly, Phlebotomus duboscqi, a vector of Leishmania major (2009), J. Insect Physiol., 55, 1044-1049.
[De Lima Detoni 2012] De Lima Detoni, M.; Faria-Pinto, P.; Quellis, L.; Rust, N.; Tavares, L.; De Oliveira Santos, M.; Isaias, R.; Santos, J.; Fernandes, G.; Soares, G.; Vasconcelos, E. Galls from Calliandra brevipes BENTH (Fabaceae: Mimosoidae): Evidence of apyrase activity contribution in a plant-insect interaction (2012), Aust. J. Bot., 60, 559-567.
[Cao 2015] Cao, L.; Liu, B.; Li, J.; Yu, N.; Zou, X.; Chen, L. Light- and temperature-regulated BjAPY2 may have a role in stem expansion of Brassica juncea (2015), Funct. Integr. Genomics, 15, 753-762 .
[da Silva 2015] da Silva, C.; Paim, F.; Wolkmer, P.; Abdalla, F.; Carvalho, F.; Palma, H.; Mello, C.; Flores, E.; Andrade, C.; Lopes, S. NTPDase and 5'-nucleotidase activities in synaptosomes of rabbits experimentally infected with BoHV-5 (2015), J. Neurovirol., 21, 518-524 .